Caption: Schematic representation of podophyllotoxin biosynthetic pathway. Dashed arrows represent unknown multiple reactions. Enzyme abbreviations: PAL– Phenylalanine ammonia lyase, C4H– Cinnamate 4-hydroxylyase, C3H– p-coumarate 3-hydroxylyase, CAOMT– caffeic acid–O-methyltransferase, 4CL– 4coumarate: CoA ligase, CCOMT– caffeoyl CoA o-methyltransferase, CCR– cinnamoyl CoA reductase, CAD- cinnamyl alcohol dehydrogenase, DP oxidase– dirigent protein oxidase, PLR– pinoresinol lariciresinol reductase, SDG– Secoisolariciresinol dehydrogenase.
Paper: Proteins differentially expressed in elicited cell suspension culture of Podophyllum hexandrum with enhanced podophyllotoxin content. Dipto Bhattacharyya, et al. Proteome Sci. 2012;10:34-34. PMC3499389, F2
Pathway figure: Schematic representation of podophyllotoxin biosynthetic pathway
